Avermectin B2a aglycone + S-Adenosyl-L-methionine <=> Avermectin A2a aglycone + S-Adenosyl-L-homocysteine
KEGG reaction R06476

[Equation]
Avermectin B2a aglycone + S-Adenosyl-L-methionine <=> Avermectin A2a aglycone + S-Adenosyl-L-homocysteine

[Compounds]
- S-Adenosyl-L-methionine (C00019, C15H22N6O5S)
- S-Adenosyl-L-homocysteine (C00021, C14H20N6O5S)
- Avermectin B2a aglycone (C11971, C34H50O9)
- Avermectin A2a aglycone (C11972, C35H52O9)

[Substrate-product pairs]
- S-Adenosyl-L-methionine / S-Adenosyl-L-homocysteine (RC00003)
- Avermectin B2a aglycone / Avermectin A2a aglycone (RC00466)

[Pathways]
- Biosynthesis of 12-, 14- and 16-membered macrolides (map00522)

[Enzymes]
- (EC 2.1.1.-)

[Orthologs]
- avermectin B 5-O-methyltransferase (aveD, K14374)

[Comment]
- C5-O-methyltransferase,AveD
